An enzyme

[Reaction]
  alpha,alpha-trehalose 6-phosphate + H2O = alpha,alpha-trehalose + phosphate

[Reactions in KEGG]
  Trehalose 6-phosphate + H2O <=> Trehalose + Orthophosphate (R06228)
  alpha,alpha'-Trehalose 6-phosphate + H2O <=> alpha,alpha-Trehalose + Orthophosphate (R02778)

[Substrates]
  alpha,alpha'-trehalose 6-phosphate; H2O

[Products]
  alpha,alpha-trehalose; phosphate

[Pathways]
  Starch and sucrose metabolism (map00500)
  Metabolic pathways (map01100)
  Biosynthesis of secondary metabolites (map01110)

The enzyme described above: trehalose-phosphatase
EC 3.1.3.12
Class: Hydrolases > Acting on ester bonds > Phosphoric-monoester hydrolases
Systematic name: alpha,alpha-trehalose-6-phosphate phosphohydrolase
Also called: trehalose 6-phosphatase; trehalose 6-phosphate phosphatase; trehalose-6-phosphate phosphohydrolase

[Orthologs]
  trehalose 6-phosphate phosphatase (otsB, K01087): Arabidopsis TPPC, TPPD, TPPB, TPPE, TPPF, TPPG, TPPH, TPPI, ATTPPA, TPPJ; E. coli otsB
  trehalose 6-phosphate synthase/phosphatase (TPS, K16055): budding yeast TPS2; Arabidopsis TPS7, TPS2, TPS3, TPS9, TPS10, ATTPS6, TPS8, TPS1, TPS11, TPS5, TPS4

[History]
  EC 3.1.3.12 created 1961

[References]
  CABIB E and LELOIR LF. The biosynthesis of trehalose phosphate. J Biol Chem 231:259-75 (1958) PMID:13538966
  CANDY DJ and KILBY BA. The biosynthesis of trehalose in the locust fat body. Biochem J 78:531-6 (1961) PMID:13690400
